chloroxine
organism not stated, Comparative Toxicogenomics Database, MeSH C004357

Chloroxine results in decreased activity of protein:
- HMGCR (PMID 36106371)

Interactions in context:
- [chloroxine binds to Copper] which results in increased degradation of APP protein modified form (PMID 17680773)
- [chloroxine binds to Zinc] which results in increased degradation of APP protein modified form (PMID 17680773)
